Pathway figure: Leukotriene synthesis pathway
Paper: Determination of leukotriene A4 stabilization by S100A8/A9 proteins using mass spectrometry. Christopher L. Rector, et al. J Lipid Res. 2009 Oct;50(10):2064-2071. PMC2739761, S1
Candidate Homo sapiens genes, from OCR of the figure and alias matching: ALOX5AP, ALOX5
